Threonine
Homo sapiens, Comparative Toxicogenomics Database, MeSH D013912

Interactions in context:
- [[MPO protein co-treated with Chlorides co-treated with Threonine co-treated with Hydrogen Peroxide] results in increased chemical synthesis of Acrolein] which results in increased phosphorylation of AKT1 protein (PMID 26262998)
- resorcinol inhibits the reaction [[[MPO protein co-treated with Chlorides co-treated with Threonine co-treated with Hydrogen Peroxide] results in increased chemical synthesis of Acrolein] which results in increased phosphorylation of AKT1 protein] (PMID 26262998)
- Wortmannin inhibits the reaction [[[MPO protein co-treated with Chlorides co-treated with Threonine co-treated with Hydrogen Peroxide] results in increased chemical synthesis of Acrolein] which results in increased phosphorylation of AKT1 protein] (PMID 26262998)
- [MPO protein co-treated with Chlorides co-treated with Threonine co-treated with Hydrogen Peroxide] results in increased chemical synthesis of Acrolein (PMID 26262998)

Effects on cell and tissue processes:
- [Malathion results in increased alpha-amino acid metabolic process] which affects the metabolism of Threonine, in Hep G2 Cells (PMID 30673264)
- [Hydrogen Peroxide affects amino acid biosynthetic process] which results in increased abundance of Threonine, in Myocytes, Cardiac, Cell Line, Transformed (PMID 35227738)
- [[Melatonin co-treated with ortho-topolin riboside] affects amino acid metabolic process] which results in decreased abundance of Threonine, in A549 Cells (PMID 38325522)
- [[Melatonin co-treated with ortho-topolin riboside] affects amino acid metabolic process] which results in decreased abundance of Threonine, in Lung, Cell Line, Tumor (PMID 38325522)
- [Methotrexate affects amino acid metabolic process] which results in increased abundance of Threonine, in Lymphocytes, Cell Line, Tumor (PMID 36531023)
- [ortho-topolin riboside affects amino acid metabolic process] which results in decreased abundance of Threonine, in Lung, Cell Line, Tumor (PMID 35066937, 38325522)
- [ortho-topolin riboside affects amino acid metabolic process] which results in decreased abundance of Threonine, in A549 Cells (PMID 35066937)
- [aristolochic acid I affects cellular metabolic process] which results in increased abundance of Threonine, in Kidney, Cell Line (PMID 33212167)
- Liraglutide inhibits the reaction [[Pyruvaldehyde affects cellular metabolic process] which results in decreased abundance of Threonine], in Neural Stem Cells, Cell Line, Tumor (PMID 35985417)
- [Pyruvaldehyde affects cellular metabolic process] which results in decreased abundance of Threonine, in Neural Stem Cells, Cell Line, Tumor (PMID 35985417)
- [[Polystyrenes results in increased abundance of Microplastics] which affects metabolic process] which results in decreased abundance of Threonine, in Liver, Epithelial Cells, Cell Line, Transformed (PMID 38065500)
